Reaction: UDPglucose + Genistein <-> UDP + Genistein 7-O-beta-D-glucoside (SABIO-RK)

Glycine max: isoflavone 7-O-glucosyltransferase (EC 2.4.1.170).
  Genistein + UDPglucose => UDP + Genistein 7-O-beta-D-glucoside; rate law Michaelis-Menten; pH 8.5, 30 °C; kcat 0.74 ± 0.02 s^-1, Km(Genistein) 3.6e-06 ± 4e-07 M, kcat/Km(Genistein) 2.1e+05 M^-1 s^-1, concentration(UDPglucose) 0.0002 M
  UDPglucose + Genistein => Genistein 7-O-beta-D-glucoside + UDP; rate law Michaelis-Menten; pH 8.5, 30 °C; kcat/Km(UDPglucose) 3900 M^-1 s^-1, concentration(Genistein) 0.0002 M, kcat 0.74 ± 0.02 s^-1, Km(UDPglucose) 0.00019 ± 5e-05 M
  Genistein + UDPglucose => UDP + Genistein 7-O-beta-D-glucoside; rate law Michaelis-Menten; recombinant; pH 8.5, 30 °C; kcat 0.76 ± 0.02 s^-1, Km(Genistein) 2.7e-06 ± 3e-07 M, concentration(UDPglucose) 0.0002 M, kcat/Km(Genistein) 2.8e+05 M^-1 s^-1
  Genistein + UDPglucose => Genistein 7-O-beta-D-glucoside + UDP; rate law Michaelis-Menten; recombinant; pH 8.5, 30 °C; Km(UDPglucose) 0.00013 ± 4e-05 M, kcat/Km(UDPglucose) 5800 M^-1 s^-1, kcat 0.76 ± 0.02 s^-1, concentration(Genistein) 0.0002 M